A compound

Properties:
* Formula: C16H20ClN5O2
* Exact mass: 349.1306
* Mol weight: 349.81

Classification:
* Pesticides > Pesticides > Herbicides > Amide herbicides

Name of this compound: Fentrazamide
KEGG compound C18501

Cross-references:
* CAS: 158237-07-1
* PubChem: 124489175
* ChEBI: 81791
